Reaction: NADP+ + 1,2-Propanediol <-> H+ + NADPH + Lactaldehyde (SABIO-RK)

Pyrococcus furiosus: alcohol dehydrogenase (EC 1.1.1.1), adhA (O73949). Source: Genetic and biochemical characterization of a short-chain alcohol dehydrogenase from the hyperthermophilic archaeon Pyrococcus furiosus (PMID 11358525).
  - NADP+ + 1,2-Propanediol => NADPH + Lactaldehyde + H+
Sus scrofa: lactaldehyde reductase (NADPH) (EC 1.1.1.55). Source: The enzymatic conversion of lactaldehyde to propanediol (PMID 13830319).
  - NADPH + H+ + Lactaldehyde => NADP+ + 1,2-Propanediol; tissue kidney; rate law Michaelis-Menten; pH 7.4, 25 °C; concentration(Lactaldehyde) 0 to 0.0333 M, Km(Lactaldehyde) 0.0038 M, concentration(NADPH) 0.0001 M
  - NADP+ + 1,2-Propanediol => Lactaldehyde + H+ + NADPH; tissue kidney; concentration(1,2-Propanediol) 0.000167 to 0.0033 M, Keq 2.4e-13
  - H+ + NADPH + Lactaldehyde => NADP+ + 1,2-Propanediol; tissue kidney; inhibited by N-Ethylmaleimide; concentration(Lactaldehyde) 0.0333 M, concentration(NADPH) 0.0001 M, IC50(N-Ethylmaleimide) 0.0033 M